CDK6
Organism: Homo sapiens

Complexes listed under this subunit:
- CDKN2A, CDK6 [PDB; PDB:1bi7]
- p18-Cdk6 complex: CDKN2C, CDK6 [Compleat; PMID 7739547]
- CyclinD1-CDK4-CDK6 complex: CDK4, CCND1, CDK6 [CORUM, Compleat; PMID 8930396]
- CCND2-CDK6 complex: CCND2, CDK6 [CORUM, Compleat, KEGG-MEDICUS; PMID 9447971]
- CyclinD3-CDK4-CDK6 complex: CDK4, CCND3, CDK6 [CORUM, Compleat; PMID 8930396]
- p19-Cdk6 complex: CDKN2D x2, CDK6 x2 [Compleat, PDB, hu.MAP2; PMID 7739547; PDB:1bi8]
- CyclinD3-CDK4-CDK6-p21 complex: CDK4, CCND3, CDKN1A, CDK6 [CORUM, Compleat; PMID 8930396]
- CyclinD1/CDK6: CCND1, CDK6 [CORUM, Compleat, ComplexPortal, KEGG-MEDICUS, SIGNOR; PMID 8114739, 9447971, 14755292]
- CyclinD3/CDK6: CCND3, CDK6 [CORUM, Compleat, ComplexPortal, KEGG-MEDICUS, SIGNOR; PMID 8114739, 9447971, 14755292]